Target: TECR
Organism: Homo sapiens
Identifier: Q9NZ01
Protein name: Very-long-chain enoyl-CoA reductase

Regulation collected from pathway and interaction resources:
1. Binding partners, no direction known: HACD2 [HuRI, IntAct; PMID 25416956, 30021884, 32296183]

Intercellular roles and location: intracellular, transmembrane